Caption: Diagram of immune-related signalling pathways. (a) IL-17 signalling pathway, (b) TNF signalling pathway, (c) NF-kappa B signalling pathway, (d) Toll-like receptor signalling pathway, (e) T cell receptor signalling pathway, (f) MAPK signalling pathway.
Paper: Network pharmacology and molecular docking analysis on mechanisms of Tibetan Hongjingtian (Rhodiola crenulata) in the treatment of COVID-19. Li Wang, et al. J Med Microbiol. 2021;70(7):001374. PMC8493420, F4
Pathway figure: Network pharmacology and molecular docking analysis on mechanisms of Tibetan Hongjingtian (Rhodiola crenulata) in the treatment of COVID-19
